Selenoamino acid metabolism in Plasmodium cynomolgi strain B
Subsystem of iAM_Pc455, a genome-scale metabolic model of Plasmodium cynomolgi strain B. It holds 3 reactions and 1 gene.
The model file names no subsystems; reactions are grouped by the subsystem or pathway that their identifiers have in BiGG, VMH, KEGG or MetaCyc, so a group may be only a fragment of its pathway.

1. Selenocysteine lyase
   Pyridoxine 5'-phosphate + Selenocysteine => L-Alanine + H+ + Pyridoxal 5'-phosphate + Selenide  (cytosol)
   MetaNetX MNXR104312

2. Selenophosphate synthase, EC 2.7.9.3
   ATP + H2O + Selenide => AMP + Phosphate + Selenophosphate  (cytosol)
   Genes: PCYB_071820
   Rhea 18740, 18739; KEGG R03595; MetaNetX MNXR104322

3. Selenocysteine lyase (nadph)
   NADPH + Selenocysteine => L-Alanine + NADP+ + Selenide  (cytosol)
   MetaNetX MNXR104313